Pathway figure: IRF4 Enhances Radiosensitivity of Cervical Cancer by Inhibiting the PI3K/Akt/mTOR Pathway to Regulate Autophagy
Paper: IRF4 Enhances Radiosensitivity of Cervical Cancer by Inhibiting the PI3K/Akt/mTOR Pathway to Regulate Autophagy. Meihui Gao, et al. Cancer Sci. 2026 Apr;117(4). PMC13045277, F6
Candidate Homo sapiens genes, from OCR of the figure and alias matching: GTF2H1, SQSTM1, KHDRBS1, NUP62, DCTN4, MTOR, MAP1LC3A, BECN1, AKT1, AKT2, AKT3, PIK3CA, PIK3CB, PIK3CD, PIK3CG, PIK3R3, PIK3R4, PIK3R5, PIK3R6, PIK3R1, PIK3R2, IRF4

Caption: IRF4 upregulated autophagy‐related proteins (LC3, Beclin‐1) and promoted autophagosome formation, while downregulating P62 by inhibiting the PI3K/Akt/mTOR pathway
